Pathway: L-alanine degradation via transaminase pathway
Organism: Rattus norvegicus (Rat)

Class: Amino-acid degradation

Sub-pathway: pyruvate from L-alanine
Step 1 of 1: Alanine aminotransferase 1, gene Gpt, UniProt P25409, EC 2.6.1.2
  L-alanine + 2-oxoglutarate = pyruvate + L-glutamate [RHEA:19453]
  Cofactors: pyridoxal 5'-phosphate
  Location: Cytoplasm
  Function: Pyridoxal enzyme tha catalyzes the reversible transamination between alanine and 2-oxoglutarate to form pyruvate and glutamate. By mediating the conversion of these four major intermediate metabolites, plays an important role in gluconeogenesis and amino acid metabolism.
  Evidence for the pathway: by similarity
